L-proline biosynthesis in Azobacteroides pseudotrichonymphae genomovar. CFP2

Class: Amino-acid biosynthesis

Sub-pathway: L-glutamate 5-semialdehyde from L-glutamate
Step 2 of 2: Gamma-glutamyl phosphate reductase, gene proA (CFPG_719), UniProt B6YS10, EC 1.2.1.41
  L-glutamate 5-semialdehyde + phosphate + NADP(+) = L-glutamyl 5-phosphate + NADPH + H(+) [RHEA:19541]
  Location: Cytoplasm
  Function: Catalyzes the NADPH-dependent reduction of L-glutamate 5-phosphate into L-glutamate 5-semialdehyde and phosphate. The product spontaneously undergoes cyclization to form 1-pyrroline-5-carboxylate.
  Evidence for the pathway: by sequence model
